Compound: UDP-N-acetylmuramoyl-L-alanyl-D-glutamyl-L-lysyl-D-alanine
KEGG compound C06432
Also called: UDP-N-acetylmuramoyl-L-alanyl-D-gamma-glutamyl-L-lysyl-D-alanine

## Properties
  Formula: C37H60N8O25P2
  Exact mass: 1078.3145
  Mol weight: 1078.86

## Reactions
  UDPMurNAc(oyl-L-Ala-D-gamma-Glu-L-Lys-D-Ala-D-Ala) + H2O <=> UDP-N-acetylmuramoyl-L-alanyl-D-glutamyl-L-lysyl-D-alanine + D-Alanine (R04611, EC 3.4.17.8)

## Pathways
  Vancomycin resistance (map01502)

## Cross-references
  PubChem: 8666
  ChEBI: 28081
  NIKKAJI: J2.767.308B
